MNXR144384: phenol beta-glucosyltransferase

Reaction: luteolin (MNXM1086) + UDP-alpha-D-glucose (MNXM1364019) = UDP (MNXM1102128) + Luteolin glucoside (MNXM168238)
Mass and charge balanced.
Compounds:
- luteolin (MNXM1086; chebi:57545), C15H9O6, charge -1, SMILES O=C1C=C(C2=CC(O)=C(O)C=C2)OC2=CC([O-])=CC(O)=C12
- UDP-alpha-D-glucose (MNXM1364019; chebi:58885), C15H22N2O17P2, charge -2, SMILES O=C1C=CN([C@@H]2O[C@H](COP(=O)([O-])OP(=O)([O-])O[C@H]3O[C@H](CO)[C@@H](O)[C@H](O)[C@H]3O)[C@@H](O)[C@H]2O)C(=O)N1
- UDP (MNXM1102128; chebi:58223), C9H11N2O12P2, charge -3, SMILES O=C1C=CN([C@@H]2O[C@H](COP(=O)([O-])OP(=O)([O-])[O-])[C@@H](O)[C@H]2O)C(=O)N1
- Luteolin glucoside (MNXM168238; sabiorkM:28326), C21H20O11, charge 0, SMILES O=C1C=C(C2=CC(O)=C(O)C=C2)OC2=C1C(OC1O[C@H](CO)[C@@H](O)[C@H](O)[C@H]1O)=CC(O)=C2
EC numbers: 2.4.1.35 (phenol beta-glucosyltransferase)

The same reaction in each source database:
- SABIO-RK 13062: UDPglucose + Luteolin = UDP + Luteolin glucoside
